# Delcasertib acetate (USAN)
KEGG drug D10457

## Properties
  Formula: C120H199N45O34S2 . (C2H4O2)x
  Type: Peptide

## Efficacy
  Cardiovascular agent, delta-Protein kinase C inhibitor

## Targets
  PRKCD

## Classification
  Target-based classification of drugs > Protein kinases > Serine/threonine kinases > AGC group > PRKCD

## Comment
  Cardiovascular indications
  Chemical structure group: DG02094

## Cross-references
  PubChem: 172232550
